enabled by MPS1 Scer
Organism: Saccharomyces cerevisiae S288C
Type: Gene Ontology causal activity model
Gene products: MAD1, MPS1

Activities:
1. protein kinase activity, enabled by MPS1 [direct assay: PMID 8688079]
   input: MAD1 [PMID 8688079]
   is causally upstream of or within mitotic spindle assembly checkpoint signaling [genetic interaction, mutant phenotype: PMID 32307893, PMID 8688079]